Organism: Homo sapiens
Source: CSPA celltype, cell type

Members (189):
- ACE, ADAM10, ADGRE5, ALCAM, ANO6, ANPEP, AOC3, APOH, AQP1, ATP1B1, ATP1B3, BSG, BST2, BTLA, CADM1, CALML5, CCR7, CD101, CD109, CD180, CD19, CD1C, CD2, CD200, CD22, CD226, CD27, CD276, CD28, CD37, CD38, CD3D, CD4, CD40, CD40LG, CD44, CD46, CD47, CD48, CD5, CD53, CD55, CD58, CD59, CD6, CD63, CD69, CD7, CD74, CD79A
- CD79B, CD84, CD96, CEMIP2, CLDND1, CLEC2D, CLU, CNNM3, CP, CPM, CR1, CR2, CXCR3, CYBB, CYTH1, DCBLD1, DPP4, ECE1, EMB, EMC1, EMP3, ENTPD1, F11R, F2R, FAM234A, FCGR1A, GNPTAB, GP5, GPR155, HLA-DPA1, HLA-DPB1, HLA-DQA1, HLA-DQB2, HLA-DRA, HLA-DRB3, HLA-DRB4, HLA-DRB5, HYOU1, ICAM1, ICAM2, ICAM3, IFNAR1, IFNAR2, IGF1R, IGHG1, IGHM, IGSF8, IL18R1, IL27RA, IL2RG
- IL7R, ITGA1, ITGA3, ITGA4, ITGA5, ITGA6, ITGAL, ITGAX, ITGB1, ITGB2, JAML, KCNA3, LAIR1, LAMP1, LAMP2, LILRB1, LNPEP, LSAMP, LY75, LY9, M6PR, MPZL1, MYH9, NCAM1, NCSTN, NEO1, NPTN, NT5E, NUP210, P2RX7, P2RY10, P2RY11, P2RY8, PACC1, PCYOX1, PDCD1, PDE4B, PECAM1, PHB2, PLD3, PLD4, PLXNB2, PLXNC1, PLXND1, PRNP, PTK7, PTPRC, PTPRJ, S1PR2, SCARB2
- SDK2, SELL, SEMA4D, SEMA7A, SERPINA1, SIGLEC5, SIGLEC6, SIRPA, SIRPB1, SIRPG, SLAMF1, SLAMF6, SLAMF7, SLC12A6, SLC1A4, SLC29A1, SLC2A1, SLC3A2, SLC44A2, SLC7A1, SLC9A9, SORCS1, SSR1, SSR2, STT3A, STT3B, SUN2, SYPL1, TFRC, THY1, TIGIT, TM9SF1, TM9SF3, TMED4, TMEM30A, TRAC, TRBC1, TRBV12-3, UQCRC2

Category: lymphoma